Gas5, Upf1 mouse PMID:33006314
Organism: Mus musculus
Type: Gene Ontology causal activity model
Gene products: Gas5, Upf1

Activities:
1. activity of Gas5 [direct assay: PMID 33006314]
   occurs in: stromal cell of bone marrow [PMID 33006314]
2. activity of Gas5 [direct assay: PMID 33006314]
   occurs in: bone [PMID 33006314]
3. activity of Gas5 [mutant phenotype: PMID 33006314]
   is causally upstream of or within osteoblast differentiation [mutant phenotype: PMID 33006314]
4. activity of Gas5 [mutant phenotype: PMID 33006314]
   is causally upstream of or within mRNA catabolic process [mutant phenotype: PMID 33006314]
5. activity of Gas5 [mutant phenotype: PMID 33006314]
   is causally upstream of or within bone development [mutant phenotype: PMID 33006314]
6. protein binding, enabled by Gas5 [physical interaction: PMID 33006314]
7. protein binding, enabled by Upf1 [physical interaction: PMID 33006314]
Other statements:
- Gas5
- bone development
- molecular_function